Leloir pathway of d-galactose metabolism in E. coli
Metabolite Changes Signal Genetic Regulatory Mechanisms for Robust Cell Behavior. Sang Jun Lee, et al. mBio. 2014 Jan-Feb;5(1):e00972-13. PMC3903281, F1

Leloir pathway of d-galactose metabolism in E. coli.
